SynGO synapse annotation of Slc12a5
Organism: Mus musculus
Type: Gene Ontology causal activity model
Rationale: Figure 3i: Immunofluorescence imaging showed co-localization of KCC2 (SLC12A5) and gephyrin (marker for inhibitory postsynapses). Figure 3j,k: "Electron microscopy on WT adult spinal cord confirms accumulation of KCC2 along the plasma membrane of dendrites but not in axons. The ultrastructure of a spinal cord dendrite revealed that immunogold-labeled KCC2 (asterisks) is located in proximity to synapses." authors conclude "Thus, KCC2 is predominantly, but not exclusively, localized at gephyrin-positive inhibitory synapses ... KCC2 was expressed at synapses (Figure 3K). It was enriched at the periphery of the postsynaptic specialization, whereas gephyrin is known to form a postsynaptic matrix that coextends with the active zone." Based on the known transmembrane topology of this protein, "integral component of ... membrane" term was selected.. Experimental description: All experiments were performed in mice. e.g. from abstract: "We show that KCC2 knockout mice died immediately after birth due to severe motor deficits that also abolished respiration." antibody: "The KCC2 antiserum was raised in rabbits against the amino-terminal epitope CEDGDGGANPGDGNP coupled to BSA through the C-terminal cysteine and affinity purified". This was also used for EM; "Sections were incubated with KCC2 antiserum in 0.1% gelatine and 0.5% BSA in PBS and subsequently with goat anti-rabbit nano gold (Biotrend)." protein BLAST of this peptide against mouse proteome confirmed this is protein NP_065066 and gene Slc12a5
Gene products: Slc12a5

Annotated activities:
1. activity of Slc12a5 [confocal microscopy, electron microscopy, immunodetection assay: PMID 11395011]
   occurs in: postsynaptic specialization membrane [PMID 11395011]